Blockade, L-Type Calcium Channels leads to Altered, Action Potential
Key event relationship 3406, AOP-Wiki
Upstream event: Blockade, L-Type Calcium Channels
Downstream event: Altered, Action Potential

Part of:
- Inhibiton of L-Type Calcium Channels leading to heart failure via QT interval prolongation and Torsades de Pointes (TdP) (AOP 552)